Organism: Variovorax paradoxus (strain S110)

Sub-pathway: isopentenyl diphosphate from 1-deoxy-D-xylulose 5-phosphate
Step 3 of 6: 4-diphosphocytidyl-2-C-methyl-D-erythritol kinase, gene ispE (Vapar_4344), UniProt C5CYZ4, EC 2.7.1.148
  4-CDP-2-C-methyl-D-erythritol + ATP = 4-CDP-2-C-methyl-D-erythritol 2-phosphate + ADP + H(+) [RHEA:18437]
  Evidence for the pathway: by sequence model

Pathway: isopentenyl diphosphate biosynthesis via DXP pathway (isoprenoid biosynthesis) in Variovorax paradoxus (strain S110).
